Reaction: validamycin-A,2-oxoglutarate:oxygen oxidoreductase (6'-hydroxylating)
KEGG reaction R11340

[Equation]
Validamycin A + 2-Oxoglutarate + Oxygen <=> Validamycin B + Succinate + CO2

[Compounds]
Oxygen (C00007, O2)
CO2 (C00011, CO2)
2-Oxoglutarate (C00026, C5H6O5)
Succinate (C00042, C4H6O4)
Validamycin A (C12112, C20H35NO13)
Validamycin B (C21293, C20H35NO14)

[Substrate-product pairs]
Validamycin A / Validamycin B (RC00613)

[Pathways]
Acarbose and validamycin biosynthesis (map00525)
Biosynthesis of secondary metabolites (map01110)

[Enzymes]
validamycin A dioxygenase (EC 1.14.11.52)

[Orthologs]
validamycin A dioxygenase (vldW, K21036)

[Cross-references]
RHEA: 48755
